Regulator: PTPRA
Type: protein
Organism: Homo sapiens
Identifier: P18433
Protein name: Receptor-type tyrosine-protein phosphatase alpha

Targets:
- PTPRA up-regulates FYN by dephosphorylation at Tyr531. PMID 17507376
- PTPRA up-regulates the activity of FYN by dephosphorylation at Tyr531. PMID 9535845
- PTPRA up-regulates the activity of SRC by dephosphorylation at Tyr530. PMID 10698938, PMID 17974954
- PTPRA up-regulates SRC by dephosphorylation at Tyr530. PMID 7691597
- PTPRA down-regulates KCNB1 by dephosphorylation. PMID 16870705
- PTPRA down-regulates the activity of LYN by dephosphorylation at Tyr397. PMID 15537644
- PTPRA down-regulates the activity of PTPRA by dephosphorylation at Tyr798. PMID 7518772
- PTPRA down-regulates the activity of VPS33B by dephosphorylation. PMID 18474358